Pathway figure: Metabolic Pathways and Ion Channels Involved in Skeletal Muscle Atrophy: A Starting Point for Potential Therapeutic Strategies
Paper: Metabolic Pathways and Ion Channels Involved in Skeletal Muscle Atrophy: A Starting Point for Potential Therapeutic Strategies. Ileana Canfora, et al. Cells. 2022 Aug;11(16):2566. PMC9406740, F4

Caption: Insulin and IGF1 activate the PI3K-AKT-mTOR pathway, resulting in protein synthesis and hypertrophy. On the other hand, disuse condition leads to a blockage of the AKT signaling pathway. The arrows indicates an increase of protein synthesis in normal condition or a reduction of protein synthesis during disuse.
